Purine nucleoside salvage in Drosophila melanogaster (Fruit fly)

Class: Purine metabolism

Member: Purine nucleoside phosphorylase, gene CG31115, UniProt Q8IMU4, EC 2.4.2.1
  a purine D-ribonucleoside + phosphate = a purine nucleobase + alpha-D-ribose 1-phosphate [RHEA:19805]
  Location: Cytoplasm. Nucleus
  Evidence for the pathway: by sequence model
